Ortholog: cGMP-dependent 3',5'-cyclic phosphodiesterase
KEGG ortholog K18283
Symbol: PDE2A
EC: 3.1.4.17

## Reactions catalysed
3',5'-Cyclic AMP + H2O <=> AMP (R00191)
3',5'-Cyclic GMP + H2O <=> GMP (R01234)

## Pathways
Purine metabolism (map00230)
Metabolic pathways (map01100)
cGMP-PKG signaling pathway (map04022)
Olfactory transduction (map04740)
Aldosterone synthesis and secretion (map04925)
Morphine addiction (map05032)

## Diseases
Syndromic intellectual developmental disorder (H02463)

## Functional classification
Enzymes > 3. Hydrolases > 3.1  Acting on ester bonds > 3.1.4  Phosphoric-diester hydrolases > 3.1.4.17  3',5'-cyclic-nucleotide phosphodiesterase

## Genes in model organisms
Homo sapiens (human): PDE2A
Mus musculus (house mouse): Pde2a
Caenorhabditis elegans (nematode): pde-2
Rattus norvegicus (rat): Pde2a
Danio rerio (zebrafish): pde2a

## Cross-references
GO: 0004118

## References
Omori K and Kotera J. Overview of PDEs and their regulation. Circ Res 100:309-27 (2007) doi:10.1161/01.RES.0000256354.95791.f1
Rosman GJ et al. Isolation and characterization of human cDNAs encoding a cGMP-stimulated 3',5'-cyclic nucleotide phosphodiesterase. Gene 191:89-95 (1997) PMID:9210593
